MNXR160693: Photon absorption (560nm-580nm)

Reaction: Photon (560nm-580nm) (MNXM1093988) [side 1] + (3Z)-Phycocyanobilin (MNXM1094002) [side 2] = Excited phycocyanin (MNXM1094003) [side 2]
Not balanced or not checked. Transport between compartments.
Compounds:
- Photon (560nm-580nm) (MNXM1093988; biggM:photon570)
- (3Z)-Phycocyanobilin (MNXM1094002; biggM:phycy)
- Excited phycocyanin (MNXM1094003; biggM:phycy_exc)

The same reaction in each source database:
- BiGG PHOA570um (Photon absorption (560nm-580nm)): Excited phycocyanin [cytosol] = (3Z)-Phycocyanobilin [cytosol] + Photon (560nm-580nm) [extracellular]
